Relations of Homo sapiens 5alpha-Dihydrotestosterone sulfate in Recon X, through Pathway Commons
These relations were computed from reaction records, so a cited paper may support only one of the underlying steps.

5alpha-Dihydrotestosterone sulfate is produced from 17beta-hydroxy-5alpha-androstan-3-one [PMID 1588921, 11886493, 16399349]; 3'-phosphonato-5'-adenylyl sulfate(4-) [PMID 1588921, 16399349]; sulfate [PMID 11886493].
5alpha-Dihydrotestosterone sulfate is used to produce 17beta-hydroxy-5alpha-androstan-3-one [PMID 11886493]; sulfate [PMID 11886493].